MNXR205622: reaction in the MetaNetX namespace

Reaction: 2-oxoglutarate (MNXM1368744) + Peptidyl-L-lysine (MNXM1564061) + O2 (MNXM735438) = CO2 (MNXM13) + Procollagen 5-Hydroxy-L-Lysine (MNXM1563834) + succinate (MNXM25) + H2O (WATER)
Not balanced or not checked.
Compounds:
- 2-oxoglutarate (MNXM1368744; chebi:16810), C5H4O5, charge -2, SMILES O=C([O-])CCC(=O)C(=O)[O-]
- Peptidyl-L-lysine (MNXM1564061; vmhM:peplys), C7H13N3O2*2, charge 0, SMILES [*]NC(=O)[C@H](CCCCN)NC([*])=O
- O2 (MNXM735438; chebi:15379), O2, charge 0, SMILES O=O
- CO2 (MNXM13; chebi:16526), CO2, charge 0, SMILES O=C=O
- Procollagen 5-Hydroxy-L-Lysine (MNXM1563834; vmhM:M02767), C7H13N3O3*2, charge 0, SMILES [*]NC(=O)[C@H](CC[C@@H](O)CN)NC([*])=O
- succinate (MNXM25; chebi:30031), C4H4O4, charge -2, SMILES O=C([O-])CCC(=O)[O-]
- H2O (WATER; mnx:WATER), H2O, charge 0, SMILES [H]O[H]

The same reaction in each source database:
- VMH HMR_6983: O2 + h + 2-Oxoglutarate + Peptidyl-L-lysine => Water + Carbon dioxide + Succinate + Procollagen 5-Hydroxy-L-Lysine
